allantoin degradation to glyoxylate III

Source: MetaCyc pathway diagram

Processes:
1. (S)-(+)-allantoin + H2O => H+ + allantoate
   catalysed by: allantoinase [peroxisome]; AllB (needs or is activated by Co2+, Zn2+) (inhibited by Cu2+, L-dithiothreitol); allantoinase
2. 2 H+ + H2O + allantoate => (S)-ureidoglycine + ammonium + CO2
   catalysed by: allantoate amidohydrolase (needs or is activated by Mn2+) (inhibited by diethylpyrocarbonate, urea, borate); allantoate amidohydrolase (needs or is activated by phenylhydrazine, Mn2+) (inhibited by EDTA); allantoate amidohydrolase; AllC
3. H2O + (S)-ureidoglycine => (S)-ureidoglycolate + ammonium
   catalysed by: AllE; At4g17050 [endoplasmic reticulum]
4. (S)-ureidoglycolate => urea + glyoxylate
   catalysed by: ureidoglycolate urea-lyase; ureidoglycolate urea-lyase [membrane]; AllA; ureidoglycolate lyase (needs or is activated by asn, Mn2+)

Identifier: PWY-5705
